Organism: Homo sapiens
Source: Almen2009, classes

Members (2):
1. SLC3A1, SLC3A2

Category: Other;SLC;SLC3